# hypothetical protein (PA0813)

Organism: Pseudomonas aeruginosa PAO1
Location: Cytoplasmic
General function: metabolic process
Specific function: catalytic activity, pyridoxal phosphate binding

## Gene Ontology
Function: catalytic activity; pyridoxal phosphate binding
Process: metabolic process